Automatic matches of the figure's words to Homo sapiens gene names (unchecked): TLR4, GSK3B, RAC1, CPLX3, FGF21, GHRL, RHO

Caption: Anti-shock mechanisms of molecular hydrogen during sepsis. (A) Molecular hydrogen inhibits production of the vasodilator nitric oxide and promotes its consumption. (B) Molecular hydrogen increases ATP production mediated by OXPHOS activation in cardiomyocytes. (C) Molecular hydrogen alleviates vascular endothelial barrier damage mediated by the RhoA/ROCK/mDia signaling pathway and adhesion molecules. AP1: activator protein 1; ELK1: ETS domain-containing protein; OXPHOS: oxidative phosphorylation; Cplx: mitochondrial redox carrier (complex); GLUT: Glucose transporters; ghrelin: growth hormone releasing peptide; FGF21: fibroblast growth factor 21.
Paper: Recent Advances in Studies of Molecular Hydrogen against Sepsis. Peng Qiu, et al. Int J Biol Sci. 2019;15(6):1261-1275. PMC6567800, Figure 7
Pathway figure: Anti-shock mechanisms of molecular hydrogen during sepsis
